Caption: A. SARM1 contains an auto-inhibitory N-terminus, two tandem SAM domains and a C-terminal TIR domain. B. The crystal structure of SARM1’s SAM domains, which form an octomer (Image of PDB ID:6QWV[], created with EzMol[]). The side-view shows that the tandem SAM domains form two stacking rings in the octomer. C. A schematic of SARM1 at rest, where the N-terminus interacts with the TIR, preventing its dimerization, and after injury-induced activation, where the N-terminus-TIR interaction is disrupted and the TIR’s multimerize, leading to enzymatic degradation of NAD+. D. SARM1 cleaves NAD+ into Nam and ADPR, and can also cyclize ADPR into cyclic ADPR.
Paper: The SARM1 Axon Degeneration Pathway: Control of the NAD+ Metabolome Regulates Axon Survival in Health and Disease. Matthew D. Figley, et al. Curr Opin Neurobiol. ;63:59-66. PMC7483800, F2
Pathway figure: SARM1 Axon Degeneration Pathway: Control of the NAD+ Metabolome Regulates Axon Survival in Health and Disease
